Representation of causal interaction data in a standardized format
CausalTAB: the PSI-MITAB 2.8 updated format for signalling data representation and dissemination. L Perfetto, et al. Bioinformatics. 2019 Oct 1;35(19):3779-3785. PMC6896241, F1

Representation of causal interaction data in a standardized format. (A) The Hedgehog (HH) pathway as reported in the literature (; Yang ). In the absence of the HH ligands (e.g. Sonic Hedgehog, SHH), PTCH inhibits SMO signalling, while GLI2, the transcription factor responsible for HH signalling response, is maintained in a repressed state by GSK3B. GSK3B phosphorylates GLI2 and thus promotes its proteasomal degradation. In the presence of SHH ligand, PTCH is unable to inhibit SMO. Activated SMO positively regulates KIF7 which stabilizes GLI2. Activated GLI2 enhances transcription of the HH target genes (e.g. MYC, PTCH, NANOG), resulting in cell proliferation. (B) Data from the literature are independently curated in Causality-related resources. (C) The adoption of CausalTAB (PSI-MITAB 2.8), as a common exchange format allows users for the integration of causality data

Text mining of the figure suggests these Homo sapiens genes: SMO, KIF7, GLI2, NANOG, MYC
